Bahcc1 (MGI:MGI:2679272)
Organism: Mus musculus
Type: Gene Ontology causal activity model

Activities:
1. activity of Bahcc1 [PMID 32969152]
   is causally upstream of or within chromatin organization [PMID 32969152]

2. activity of Bahcc1 [PMID 32969152]
   is causally upstream of or within neuron differentiation [PMID 32969152]

3. activity of Bahcc1 [PMID 16807365]
   is causally upstream of or within locomotory behavior [PMID 16807365]

Gene products: Bahcc1